SEED subsystem: Urease subunits

Urease is a nickel metallo enzyme that catalyzes the degredation of urea to ammonia and carbamine acid. The latter compound decomposes spontaneously to form a second molecule of ammonia and carbon dioxide.
The enzyme consists of three subunits, alpha, beta and gamma. This heterotrimer forms multimers, mainly trimers.

UreA and UreB = needed for the association of the urease heterotrimer UreABC

UreC = catalytic domain containing an active site with a Ni2+ center complexed by a carbamylated lysine

UreE = metallochaperone assisting the insertion of a Ni2+ ion in the active site of urease

UreF = modulates activation of urease by eliminating Ni2+ irons from the non-carbamylated protein

UreG = GTP hydrolase needed for the assembly of the Ni2+ metallocenter of urease

UreD = needed for the assembly of the Ni2+ metallocenter

Nomenclature for urease subunits in Helicobacter might differ from this SS

Sodalis glossinidius str. 'morsitans'has only remnants of the alphs and beta subunit genes

Urease is a virulence factor that plays a role in the resistance of Brucella and other pathogens to low pH conditions.

Urease-producing strains were found to be resistant in vitro to strong acid conditions in the presence of urea, while urease-negative mutants were susceptible to acid treatment. Similarly, the urease-negative mutants were killed more efficiently than the urease-producing strains during transit through the stomach. These results suggested that urease protects brucellae during their passage through the stomach when the bacteria are acquired by the oral route, which is the major route of infection in human brucellosis.

note: Brucella have 2 ure gene clusters ure1 and ure2 (an acid-activated urea transporter (low-affinity urea transporter) and a nickel ECF transporter follow the ure2 gene cluster)

In H.pylori UreI (located within the ure gene cluster) functions as a H+-gated urea channel regulating cytoplasmic urease that is essential for gastric survival and colonization.

Literature:
Urease of Corynebacterium glutamicum: organization of corresponding genes and investigation of activity. Nolden L FEMS microbiology letters 2000 Aug 15, PMID 10930756
Characterization of the urease operon of Brucella abortus and assessment of its role in virulence of the bacterium. Sangari FJ Infection and immunity 2007 Feb, PMID 17101645
Proteus mirabilis urease: nucleotide sequence determination and comparison with jack bean urease. Jones BD Journal of bacteriology 1989 Dec, PMID 2687233
Organization of Ureaplasma urealyticum urease gene cluster and expression in a suppressor strain of Escherichia coli. Neyrolles O Journal of bacteriology 1996 Feb, PMID 8550495
UreG, a chaperone in the urease assembly process, is an intrinsically unstructured GTPase that specifically binds Zn2+. Zambelli B The Journal of biological chemistry 2005 Feb 11, PMID 15542602
Shuttle cloning and nucleotide sequences of Helicobacter pylori genes responsible for urease activity. Labigne A Journal of bacteriology 1991 Mar, PMID 2001995
Web linksModel of K. aerogenes urease activation